Transcription factor: PCBD1 (pterin-4 alpha-carbinolamine dehydratase 1)
Species: Homo sapiens
Database: CollecTRI
Content: signed transcription factor to target gene interactions collected from curated and text-mined resources

Targets with no sign in the literature, counted as activated by default (1):
- FXYD2 (FXYD domain containing ion transport regulator 2): SIGNOR, TRRUST; PMID 24204001
